Relations of Homo sapiens AOX1 in KEGG, through Pathway Commons
These relations were computed from reaction records, so a cited paper may support only one of the underlying steps.

AOX1 catalyses a step that follows the step catalysed by DDO; SUOX.
AOX1 catalyses a step that precedes the step catalysed by CYP26C1; CYP2A13; GPX6 [PMID 43154, 11050152, 14709625].